A biochemical reaction

Equation
Cyanidin 3-O-(6-O-p-coumaroyl)glucoside + UDP-glucose <=> Cyanidin 3-O-(6-O-p-coumaroyl)glucoside-5-O-glucoside + UDP

Compounds
- UDP (C00015, C9H14N2O12P2)
- UDP-glucose (C00029, C15H24N2O17P2)
- Cyanidin 3-O-(6-O-p-coumaroyl)glucoside (C12095, C30H27O13)
- Cyanidin 3-O-(6-O-p-coumaroyl)glucoside-5-O-glucoside (C12096, C36H37O18)

Substrate-product pairs
- UDP / UDP-glucose (RC00005)
- Cyanidin 3-O-(6-O-p-coumaroyl)glucoside / Cyanidin 3-O-(6-O-p-coumaroyl)glucoside-5-O-glucoside (RC00171)

Pathways
- Anthocyanin biosynthesis (map00942)
- Biosynthesis of secondary metabolites (map01110)

The reaction described above: UDP-alpha-D-glucose:cyanidin-3-O-(6-O-p-coumaroyl)glucoside 5-O-glucosyltransferase
KEGG reaction R06547

Enzymes
- anthocyanidin 3-O-glucoside 5-O-glucosyltransferase (EC 2.4.1.298)

Orthologs
- anthocyanidin 3-O-glucoside 5-O-glucosyltransferase (UGT75C1, K12338): Arabidopsis AT4G14090
